Organosilicone (an/aerobic): biotransformation pathway (enviPath, EAWAG-BBD)

This Organosilicone pathway focuses on degradation of octamethylcyclotetrasiloxane and dimethylsilanediol (DMSD). DMSD is the main degradation product of polydimethylsiloxane (PDMS) which can be found in a wide variety of industrial and consumer products. Octamethylcyclotetrasiloxane is low-molecular-weight siloxane tetramer (D4) of DMSD. [http://www.ncbi.nlm.nih.gov/pubmed/10224038|Grumping et al. (1999)] state that octamethylcyclotetrasiloxane can be biodegraded to DMSD under anaerobic conditions in composted sewage sludge. DMSD is the monomer unit of PDMS. Biodegradation of DMSD in soil was demonstrated by [http://www.ncbi.nlm.nih.gov/pubmed/8953708|Sabourin et al. (1996)]. There the fungus F. oxysporum Schlechtendahl and the bacteria in the Arthrobacter genus were reported to biodegrade DMSD under aerobic conditions.